Organism: Leptospira biflexa serovar Patoc (strain Patoc 1 / ATCC 23582 / Paris)

Member: Phosphate acyltransferase, gene plsX (LEPBI_I2591), UniProt B0SM41, EC 2.3.1.274
  a fatty acyl-[ACP] + phosphate = an acyl phosphate + holo-[ACP] [RHEA:42292]
  Location: Cytoplasm
  Function: Catalyzes the reversible formation of acyl-phosphate (acyl-PO(4)) from acyl-[acyl-carrier-protein] (acyl-ACP). This enzyme utilizes acyl-ACP as fatty acyl donor, but not acyl-CoA.
  Evidence for the pathway: by sequence model

Pathway: phospholipid metabolism (lipid metabolism) in Leptospira biflexa serovar Patoc (strain Patoc 1 / ATCC 23582 / Paris).
